EC 1.1.1.124: fructose 5-dehydrogenase (NADP+) (BRENDA)
Reaction: D-fructose + NADP+ = 5-dehydro-D-fructose + NADPH + H+
Class: Oxidoreductases > Acting on the CH-OH group of donors > With NAD+ or NADP+ as acceptor
Synonyms: 5-keto-D-fructose reductase (NADP+), 5-ketofructose reductase (NADP), 5-ketofructose reductase [NADP+], D-(-)fructose:(NADP+) 5-oxidoreductase, fructose-5-(nicotinamide adenine dinucleotide phosphate) dehydrogenase

Protein:
- Erwinia sp., Gluconobacter oxydans, Gluconobacter cerinus [Schrimsher 1988, Ameyama 1981, Englard 1978, Avigad 1966]

Natural substrates and products:
- D-fructose + NADP+ <=> 5-dehydro-D-fructose + NADPH (highly specific for D-fructose); Erwinia sp., Gluconobacter cerinus [Schrimsher 1988, Englard 1978]
- D-fructose + NADP+ <=> 5-dehydro-D-fructose + NADPH (predominant formation of D-fructose); Gluconobacter cerinus [Englard 1978]
- D-fructose + NADP+ <=> 5-dehydro-D-fructose + NADPH (predominant reduction of 5-keto-D-fructose); Gluconobacter oxydans [Ameyama 1981]
- D-fructose + NADP+; comment, then products: highly specific for D-fructose 5-dehydro-D-fructose + NADPH; Gluconobacter cerinus [Avigad 1966]
- D-fructose + NADP+; comment, then products: predominant formation of D-fructose 5-dehydro-D-fructose + NADPH; Gluconobacter cerinus [Avigad 1966]

Substrates and products:
- 5-dehydro-D-fructose + NADH + H+ <=> D-fructose + NAD+; Erwinia sp. [Schrimsher 1988]
- 5-keto-D-fructose 1-phosphate + NADPH + H+ -> D-fructose 1-phosphate + NADP+ (16% of the rate compared to 5-keto-D-fructose); Gluconobacter cerinus [Englard 1978]
- 5-keto-D-fructose 1-phosphate + NADPH + H+ 16% of the rate compared to 5-keto-D-fructose; products: D-fructose 1-phosphate + NADP+; Gluconobacter cerinus [Avigad 1966]
- D-arabinose + NADP+ -> ? + NADPH (5fold lower activity than for D-fructose); Erwinia sp. [Schrimsher 1988]
- D-fructose + NAD+ <=> 5-dehydro-D-fructose + NADH + H+; Erwinia sp. [Schrimsher 1988]
- D-fructose + NADP+ highly specific for D-fructose; products: 5-dehydro-D-fructose + NADPH; Gluconobacter cerinus [Avigad 1966]
- D-fructose + NADP+ predominant formation of D-fructose; products: 5-dehydro-D-fructose + NADPH; Gluconobacter cerinus [Avigad 1966]

Cofactors:
- NADH (substitutes for NADPH); Erwinia sp. [Schrimsher 1988]
- NADPH (cannot be replaced by NADH); Gluconobacter cerinus [Englard 1978]
- NADPH (highly specific); Gluconobacter oxydans [Ameyama 1981]
- NADPH (oxidized and reduced cofactors bind to the same site of the enzyme); Erwinia sp. [Schrimsher 1988]
- NADPH cannot be replaced by NADH; Gluconobacter cerinus [Avigad 1966]

Inhibitors (-):
- D-fructose (inhibition of 5-keto-D-frucotse reduction, Ki: 82 mM); Gluconobacter cerinus [Englard 1978]
- D-fructose (non-competitive inhibition); Erwinia sp. [Schrimsher 1988]
- D-fructose inhibition of 5-keto-D-frucotse reduction, Ki: 82 mM; Gluconobacter cerinus [Avigad 1966]
- NADP+ (competitive inhibition of D-fructose synthesis, non-competitive inhibition of 5-keto-fructose synthesis); Erwinia sp. [Schrimsher 1988]
- NADPH (competitive inhibition of D-fructose oxidation); Erwinia sp. [Schrimsher 1988]
- sulfhydryl reagents; Gluconobacter oxydans [Ameyama 1981]

KM:
- 0.002 mM for NADPH; Gluconobacter cerinus [Englard 1978]
- 0.008 mM for NADPH; Gluconobacter oxydans [Ameyama 1981]
- 0.053 mM for NADP+; Erwinia sp. [Schrimsher 1988]
- 0.071 mM for NADPH; Erwinia sp. [Schrimsher 1988]
- 0.32 mM for NADH; Erwinia sp. [Schrimsher 1988]
- 1.3 mM for NADP+; Gluconobacter cerinus [Englard 1978]
- 1.97 mM for NAD+; Erwinia sp. [Schrimsher 1988]
- 12.7 mM for 5-keto-D-fructose; Erwinia sp. [Schrimsher 1988]
- 140 mM for D-arabinose; Erwinia sp. [Schrimsher 1988]
- 4.2 mM for 5-Keto-D-fructose 1-phosphate; Gluconobacter cerinus [Englard 1978]
- 4.5 mM for 5-keto-D-fructose; Gluconobacter oxydans, Gluconobacter cerinus [Ameyama 1981, Englard 1978]
- 70 mM for D-fructose; Gluconobacter cerinus [Englard 1978]
- 9.1 mM for D-fructose; Erwinia sp. [Schrimsher 1988]

Specific activity:
- 2450 µmol/min/mg; Erwinia sp. [Schrimsher 1988]
- 3-5 µmol/min/mg (D-fructose oxidation); Gluconobacter oxydans [Ameyama 1981]
- 620 µmol/min/mg (5-keto-D-fructose reduction); Gluconobacter oxydans [Ameyama 1981]
- 627 µmol/min/mg; Gluconobacter cerinus [Englard 1978]

Source tissue:
- cell culture; Erwinia sp., Gluconobacter oxydans, Gluconobacter cerinus [Schrimsher 1988, Ameyama 1981, Englard 1978, Avigad 1966]

Subunits:
- monomer (1 * 40000, SDS-PAGE); Erwinia sp. [Schrimsher 1988]
- tetramer (4 * 25000, SDS-PAGE); Gluconobacter oxydans [Ameyama 1981]

Molecular weight:
- 100000 Da (gel filtration); Gluconobacter oxydans [Ameyama 1981]
- 25000 Da (4 * 25000, SDS-PAGE); Gluconobacter oxydans [Ameyama 1981]
- 40000 Da (1 * 40000, SDS-PAGE); Erwinia sp. [Schrimsher 1988]
- 50000 Da (gel filtration, sedimentation equilibrium measurement); Erwinia sp. [Schrimsher 1988]

pH optimum:
- 6.5 (5-keto-D-fructose reduction); Gluconobacter oxydans [Ameyama 1981]
- 6.5 (NADPH oxidation in phosphate buffer); Gluconobacter cerinus [Englard 1978]
- 7 (reduction of 5-keto-D-fructose); Erwinia sp. [Schrimsher 1988]
- 7.4 (NADPH oxidation in Tris-HCl buffer); Gluconobacter cerinus [Englard 1978]
- 8.5-10 (D-fructose oxidation); Gluconobacter oxydans [Ameyama 1981]
- 9.5 (oxidation of D-fructose); Erwinia sp. [Schrimsher 1988]

pH stability:
- 4-8 (stable between); Gluconobacter oxydans [Ameyama 1981]

Storage:
- -20°C, 30 mM Tris-HCl, pH 7.8, 3 months; Erwinia sp. [Schrimsher 1988]
- 4°C, stable for 3-4 weeks; Gluconobacter cerinus [Englard 1978, Avigad 1966]

Crystal structure:
- ammonium sulfate precipitation; Gluconobacter oxydans [Ameyama 1981]

Purification:
- high purity; Gluconobacter cerinus [Englard 1978, Avigad 1966]
- high purity to crystalline form, chromatography techniques; Gluconobacter oxydans [Ameyama 1981]
- to homogeneity, chromatography techniques; Erwinia sp. [Schrimsher 1988]

KM (mM):
- 0.002 NADPH; Gluconobacter cerinus [Avigad 1966]
- 1.3 NADP+; Gluconobacter cerinus [Avigad 1966]
- 4.2 5-Keto-D-fructose 1-phosphate; Gluconobacter cerinus [Avigad 1966]
- 4.5 5-keto-D-fructose; Gluconobacter cerinus [Avigad 1966]
- 70 D-fructose; Gluconobacter cerinus [Avigad 1966]

Specific activity (µmol/min/mg):
- 627; Gluconobacter cerinus [Avigad 1966]

pH Optimum:
- 6.5 NADPH oxidation in phosphate buffer; Gluconobacter cerinus [Avigad 1966]
- 7.4 NADPH oxidation in Tris-HCl buffer; Gluconobacter cerinus [Avigad 1966]

References:
[Schrimsher 1988] Schrimsher, J.L.; Wingfield, P.T.; Bernard, A.; Mattaliano, R.; Payton, M.A. Purification and characterization of 5-ketofructose reductase from Erwinia citreus (1988), Biochem. J., 253, 511-516.
[Ameyama 1981] Ameyama, M.; Matsushita, K.; Shinagawa, E.; Adachi, O. 5-keto-D-Fructose reductase of Gluconobacter industrius: Purification, crystallization and properties (1981), Agric. Biol. Chem., 45, 863-869.
[Englard 1978] Englard, S.; Avigad, G. 5-keto-D-Fructose reductase from Gluconobacter cerinus (1978), Methods Enzymol., 41B, 127-131.
[Avigad 1966] Avigad, G.; Englard, S.; Pifko, S. 5-Keto-D-fructose. IV. A specific reduced nicotinamide adenine dinucleotide phosphate-linked reductase from Gluconobacter cerinus (1966), J. Biol. Chem., 241, 373-378.